Prenol Lipids
=============

SwissLipids category SLM:000508860.
Parent class: Lipid
ChEBI: CHEBI:26244
Lipid structures in the class: 7